MNXR101064: Transport into the mitochondria (carnitine)

Reaction: Lignoceryl carnitine [side 1] = Lignoceryl carnitine [side 2]
Mass and charge balanced. Transport between compartments.
Compounds:
- Lignoceryl carnitine (MNXM8842; biggM:lgnccrn), C31H64NO3, charge 1, SMILES CCCCCCCCCCCCCCCCCCCCCCCCO[C@H](CC(=O)O)C[N+](C)(C)C

The same reaction in each source database:
- BiGG LGNCCRNt (Transport into the mitochondria (carnitine)): Lignoceryl carnitine [mitochondrion] = Lignoceryl carnitine [cytosol]
- VMH LGNCCRNt: lignoceryl carnitine [cytosol] => lignoceryl carnitine [mitochondrion]
